# Jasmone
KEGG compound C08490
Also called: cis-Jasmone

Properties:
* Formula: C11H16O
* Exact mass: 164.1201
* Mol weight: 164.24

Pathways:
* alpha-Linolenic acid metabolism (map00592)
* Biosynthesis of secondary metabolites (map01110)

Classification:
* Lipids > FA  Fatty acyls > FA02 Octadecanoids > FA0202 Jasmonic acids

Cross-references:
* CAS: 488-10-8
* PubChem: 10683
* ChEBI: 6084
* LIPIDMAPS: LMFA02020009
* KNApSAcK: C00001313 C00029353
* J-GLOBAL: J2.598D
